Ncald (MGI:MGI:1196326)
GO-CAM causal activity model. Organism: Mus musculus.

Annotated activities:
- Ncald acts causally upstream of or within regulation of systemic arterial blood pressure [mutant phenotype: PMID 23088492]
- Ncald acts causally upstream of or within calcium-mediated signaling (occurs in adrenal gland) [mutant phenotype: PMID 23088492]